Regulon: MetR regulon
Species: Oceanospirillum sp. MED92
Database: RegPrecise 3
Biological process: Methionine biosynthesis
Effector: Homocysteine
Regulator family: LysR
Regulator locus tag: MED92_02289
Regulog: MetR - Oceanospirillales/Alteromonadales
Regulator type: Transcription factor
Regulation mode: repressor (activator)
Size: 3 genes in 2 operons
Method: comparative genomics reconstruction; positions are relative to the first gene's start codon

Regulated operons:
Operon PF08908-metE2
  Sites: ATGAATAAATATAAT at -188 (score 4.4); ATGAAAAGGTATCAT at -167 (score 4.7)
  PF08908 (MED92_05643): Protein of unknown function DUF1852
  metE2 (MED92_05638): Methionine synthase II, vitamin-B12 independent (EC 2.1.1.14)
Operon metH
  Site: ATGACCAATTTTCAT at -129 (score 4.3)
  metH (MED92_04362): 5-methyltetrahydrofolate--homocysteine methyltransferase (EC 2.1.1.13)
